Organism: Homo sapiens
Cofactors: 8 Manganese
EC: 6.3.2.11
Copies in the complex: 4

Function:
Catalyzes the synthesis of carnosine, homocarnosine, and anserine. Carnosine is synthesized more efficiently than homocarnosine.

Reactions catalysed:
Adenosine triphosphate + L-Histidine + β-Alanine => Adenosine diphosphate + Phosphate + Carnosine
Adenosine triphosphate + 1-Methylhistidine + β-Alanine => Adenosine diphosphate + Phosphate + Anserine

Enzyme or complex: Carnosine synthase 1 (CARNS1, UniProt A5YM72)